# cyanidin 3-O-rutinoside 5-O-glucosyltransferase
EC 2.4.1.116
Class: Transferases > Glycosyltransferases > Hexosyltransferases
Systematic name: UDP-alpha-D-glucose:cyanidin-3-O-alpha-L-rhamnosyl-(1->6)-beta-D-glucoside 5-O-beta-D-glucosyltransferase
Also called: uridine diphosphoglucose-cyanidin 3-rhamnosylglucoside 5-O-glucosyltransferase; cyanidin-3-rhamnosylglucoside 5-O-glucosyltransferase; UDP-glucose:cyanidin-3-O-D-rhamnosyl-1,6-D-glucoside 5-O-D-glucosyltransferase

## Reaction
UDP-alpha-D-glucose + cyanidin-3-O-rutinoside = UDP + cyanidin 3-O-rutinoside 5-O-beta-D-glucoside

## Reactions in KEGG
Pelargonidin 3-O-rutinoside + UDP-glucose <=> Pelargonidin 3-O-rutinoside 5-O-beta-D-glucoside + UDP (R06803)
Cyanidin 3-O-rutinoside + UDP-glucose <=> Cyanidin 3-O-rutinoside 5-O-beta-D-glucoside + UDP (R06819)

## Substrates
UDP-alpha-D-glucose; cyanidin-3-O-rutinoside

## Products
UDP; cyanidin 3-O-rutinoside 5-O-beta-D-glucoside

## Pathways
Anthocyanin biosynthesis (map00942)

## Comment
Isolated from the plants Silene dioica (red campion) [1], Iris ensata (Japanese iris) [2] and Iris hollandica (Dutch iris) [3]. Also acts on the 3-O-rutinosides of pelargonidin, delphinidin and malvidin, but not the corresponding glucosides or 6-acylglucosides. The enzyme does not catalyse the glucosylation of the 5-hydroxy group of cyanidin 3-glucoside.

## Orthologs
cyanidin 3-O-rutinoside 5-O-glucosyltransferase (K23261)

## History
EC 2.4.1.116 created 1984 (EC 2.4.1.235 created 2004, incorporated 2006), modified 2006, modified 2013

## References
Kamsteeg J et al. Identification, properties, and genetic control of UDP-glucose: cyanidin-3-rhamnosyl-(1 leads to 6)-glucoside-5-O-glucosyltransferase isolated from petals of the red campion (Silene dioica). Biochem Genet 16:1059-71 (1978) PMID:751641
Yabuya T et al. Anthocyanin 5-O-glucosyltransferase in flowers of Iris ensata. Plant Sci 162:779-784 (2002)
Imayama T et al. Isolation and characterization of a cDNA clone of UDP-glucose:anthocyanin 5-O-glucosyltransferase in Iris hollandica. Plant Sci 167:1243-1248 (2004)
